MNXR168259: reaction in the MetaNetX namespace

Reaction: octadecanoyl-CoA + hexadecasphinganine = N-octadecanoylhexadecasphinganine + H(+) + CoA
Mass and charge balanced.

The same reaction in each source database:
- Rhea 43044: hexadecasphinganine + octadecanoyl-CoA = N-octadecanoylhexadecasphinganine + CoA + H(+)
